Text mining of the figure suggests these Homo sapiens genes: WNT6, WNT3, WNT5A, GSK3B, ABCC4, WNT2, WNT1, WNT8A, WNT8B, WNT7A, WNT7B, WNT9B, WNT5B, WNT10B, WNT11, WNT2B, WNT3A, WNT4, WNT9A, WNT16, WNT10A

Caption: Schematic drawing showing the role of MRP4 in regulation of Wnt/β-catenin signaling in the endometrium. In endometrial epithelial cells, MRP4, through protein-protein interaction, stabilizes β-catenin (β-Cat) from degradation, which accumulates sufficient amount of β-catenin to translocate into the nucleus leading to the transcription of target genes of Wnt/β-catenin signaling pathway. Such a role of MRP4 in the endometrium is involved in both receptivity transition for embryo implantation and pathogenic transformation to develop endometriosis or endometrial cancer.
Paper: MRP4 sustains Wnt/β-catenin signaling for pregnancy, endometriosis and endometrial cancer. Jun-Jiang Chen, et al. Theranostics. 2019;9(17):5049-5064. PMC6691374, F8
Pathway figure: Schematic drawing showing the role of MRP4 in regulation of Wnt/Beta-catenin signaling in the endometrium
